Fam136a (MGI:MGI:1913738)
Organism: Mus musculus
Type: Gene Ontology causal activity model

Annotated activities:
- Timcc has no recorded molecular function [no data found: GO_REF:0000015]
- Timcc has no recorded biological process [no data found: GO_REF:0000015]
Other statements:
- Timcc (located in mitochondrion (part of brain)) [high throughput direct assay: PMID 14651853]
- Timcc (located in mitochondrion (part of heart)) [high throughput direct assay: PMID 14651853]
- Timcc (located in mitochondrion (part of liver)) [high throughput direct assay: PMID 14651853]
- Timcc (located in mitochondrion (part of metanephros)) [high throughput direct assay: PMID 14651853]
- Timcc (located in mitochondrion) [high throughput direct assay: PMID 18614015]